Diagram of IL-10 and IL-10R pathway
IL-10 and IL-10 Receptor Mutations in Very Early Onset Inflammatory Bowel Disease. Lei Zhu, et al. Gastroenterology Res. 2017 Apr;10(2):65-69. PMC5412537, F1

Possible Homo sapiens genes, matched automatically to the figure's text: TYK2, STAT3, JAK1
